Target: CPNE2
Organism: Homo sapiens
Identifier: Q96FN4
Protein name: Copine-2

Regulation collected from pathway and interaction resources:
Binding partners, no direction known: BCOR [HPRD, SPIKE; PMID 12522145, 16713569]; SORBS3 [HuRI, IntAct; PMID 25416956, 32296183]; THAP4 [HINT, IntAct; PMID 33961781, 32296183]; TRIM27 [HuRI, IntAct; PMID 25416956, 32296183]; UBA3 [HuRI, IntAct; PMID 25416956, 32296183]

Intercellular roles and location: intracellular, plasma membrane